A drug group

Class
  Neuropsychiatric agent
  DG02030  Anesthetics
  DG01675  Local anesthetic

The drug group described above: Oxybuprocaine
KEGG drug group DG00392

Members
  D08319  Oxybuprocaine (INN)
  D01768  Benoxinate hydrochloride (USP); Oxybuprocaine hydrochloride (JP18)  <JP>

Comment
  ATC code: D04AB03 S01HA02
